# SMN complex (16 subunits)

Organism: Homo sapiens
Source: CORUM
Cell line: HeLa cells
Purification: coimmunoprecipitation; pull down
Reference: PMID 17178713

Assembly of the Sm-class of U-rich small nuclear ribonucleoprotein particles (U snRNPs) is a process facilitated by the macromolecular survival of motor neuron (SMN) complex. Spinal muscular atrophy (SMA) is the most common genetic cause of infant mortality. Deletions or mutations in the survival of motor neurons (SMN1) gene, the SMA-causing gene, are detected in over 95% of SMA patients. The SMN complex is found both in the cytoplasm and in the nucleus, where it is concentrated in gems, nuclear bodies similar in size and number to Cajal (coiled) bodies and often associated with them. Nine factors, including the SMN protein, the product of the spinal muscular atrophy (SMA) disease gene, Gemins 2-8 and unrip have been identified as the major components of the SMN complex. Interaction studies in the present article revealed a framework of the SMN complex with SMN, Gemin7, and Gemin8 as its backbone.

Subunits (16):
- DDX20 (DEAD-box helicase 20): Probable ATP-dependent RNA helicase DDX20
- GEMIN2 (gem nuclear organelle associated protein 2): Gem-associated protein 2
- GEMIN4 (gem nuclear organelle associated protein 4): Gem-associated protein 4
- GEMIN5 (gem nuclear organelle associated protein 5): Gem-associated protein 5
- GEMIN6 (gem nuclear organelle associated protein 6): Gem-associated protein 6
- GEMIN7 (gem nuclear organelle associated protein 7): Gem-associated protein 7
- GEMIN8 (gem nuclear organelle associated protein 8): Gem-associated protein 8
- SMN1 (survival of motor neuron 1, telomeric): Survival motor neuron protein
- SNRPB (small nuclear ribonucleoprotein polypeptides B and B1): Small nuclear ribonucleoprotein-associated proteins B and B'
- SNRPD1 (small nuclear ribonucleoprotein D1 polypeptide): Small nuclear ribonucleoprotein Sm D1
- SNRPD2 (small nuclear ribonucleoprotein D2 polypeptide): Small nuclear ribonucleoprotein Sm D2
- SNRPD3 (small nuclear ribonucleoprotein D3 polypeptide): Small nuclear ribonucleoprotein Sm D3
- SNRPE (small nuclear ribonucleoprotein polypeptide E): Small nuclear ribonucleoprotein E
- SNRPF (small nuclear ribonucleoprotein polypeptide F): Small nuclear ribonucleoprotein F
- SNRPG (small nuclear ribonucleoprotein polypeptide G): Small nuclear ribonucleoprotein G
- STRAP (serine/threonine kinase receptor associated protein): Serine-threonine kinase receptor-associated protein

Functions: RNA binding; nucleus; cytoplasm; RNA splicing; RNA biosynthetic process; protein-containing complex assembly
Disease: Spinal muscular atrophy (SMA)
